Organism: Staphylococcus haemolyticus (strain JCSC1435)

Member: Elongation factor P, gene efp (SH1387), UniProt Q4L6M9
  Location: Cytoplasm
  Function: Involved in peptide bond synthesis. Stimulates efficient translation and peptide-bond synthesis on native or reconstituted 70S ribosomes in vitro. Probably functions indirectly by altering the affinity of the ribosome for aminoacyl-tRNA, thus increasing their reactivity as acceptors for peptidyl transferase.
  Evidence for the pathway: by sequence model

Pathway: polypeptide chain elongation (protein biosynthesis) in Staphylococcus haemolyticus (strain JCSC1435).
